Tetradecanoylphorbol Acetate (part 2 of 2)
Rattus norvegicus, Comparative Toxicogenomics Database, MeSH D013755

- toxB protein, Clostridium difficile inhibits the reaction [Tetradecanoylphorbol Acetate results in increased phosphorylation of PLD1 protein] (PMID 14769825)
- 1-(5-Isoquinolinesulfonyl)-2-Methylpiperazine inhibits the reaction [Tetradecanoylphorbol Acetate affects the localization of PRKCA protein] (PMID 14678745)
- calphostin C inhibits the reaction [Tetradecanoylphorbol Acetate affects the localization of PRKCA protein] (PMID 14678745)
- Staurosporine inhibits the reaction [Tetradecanoylphorbol Acetate affects the localization of PRKCA protein] (PMID 14678745)
- Tetradecanoylphorbol Acetate affects the localization of and results in increased activity of PRKCA protein (PMID 12590138)
- Tetradecanoylphorbol Acetate inhibits the reaction [[lead acetate results in increased abundance of Lead] which results in decreased expression of and results in decreased phosphorylation of PRKCA protein] (PMID 36925031)
- 1-(5-Isoquinolinesulfonyl)-2-Methylpiperazine inhibits the reaction [Tetradecanoylphorbol Acetate affects the localization of PRKCD protein] (PMID 14678745)
- calphostin C inhibits the reaction [Tetradecanoylphorbol Acetate affects the localization of PRKCD protein] (PMID 14678745)
- Staurosporine inhibits the reaction [Tetradecanoylphorbol Acetate affects the localization of PRKCD protein] (PMID 14678745)
- Tetradecanoylphorbol Acetate results in increased phosphorylation of and results in increased activity of and affects the localization of PRKCD protein (PMID 16361709)
- PRKCE protein affects the reaction [Tetradecanoylphorbol Acetate results in decreased expression of VEGFA mRNA] (PMID 12590138)
- Tetradecanoylphorbol Acetate affects the localization of and results in increased activity of PRKCE protein (PMID 12590138)
- [Tetradecanoylphorbol Acetate results in decreased expression of VEGFA mRNA] which results in decreased expression of PRKCE protein (PMID 12590138)
- Tetradecanoylphorbol Acetate affects the localization of and results in increased activity of PRKCZ protein (PMID 12590138)
- RGS4 protein inhibits the reaction [Tetradecanoylphorbol Acetate results in increased phosphorylation of PTAFR protein] (PMID 11297424)
- Staurosporine inhibits the reaction [Tetradecanoylphorbol Acetate results in increased phosphorylation of PTGER3 protein alternative form] (PMID 15937517)
- [Genistein co-treated with Capsaicin] inhibits the reaction [Tetradecanoylphorbol Acetate results in increased expression of PTGS2 protein] (PMID 19723084)
- Genistein inhibits the reaction [Tetradecanoylphorbol Acetate results in increased expression of PTGS2 protein] (PMID 19723084)
- midostaurin inhibits the reaction [Tetradecanoylphorbol Acetate results in increased expression of PTGS2 protein] (PMID 14613874)
- platycodin D inhibits the reaction [Tetradecanoylphorbol Acetate results in increased expression of PTGS2 protein] (PMID 11458457)
- Tetradecanoylphorbol Acetate results in increased phosphorylation of and results in increased activity of PTK2B protein (PMID 16877402)
- Resveratrol inhibits the reaction [Tetradecanoylphorbol Acetate results in increased activity of RELA protein] (PMID 22213337)
- [Tetradecanoylphorbol Acetate co-treated with Colforsin] results in increased expression of RNF4 mRNA (PMID 14749358)
- [Tetradecanoylphorbol Acetate co-treated with Ionomycin] results in increased expression of RT1-DA protein (PMID 9536116)
- 2-(2-amino-3-methoxyphenyl)-4H-1-benzopyran-4-one inhibits the reaction [Tetradecanoylphorbol Acetate results in increased expression of SERPINE1 mRNA] (PMID 12409145)
- bisindolylmaleimide I inhibits the reaction [Tetradecanoylphorbol Acetate results in increased expression of SERPINE1 mRNA] (PMID 12409145)
- Ro 31-8220 inhibits the reaction [Tetradecanoylphorbol Acetate results in increased secretion of SFTPB protein] (PMID 11704537)
- Ro 31-8220 inhibits the reaction [Tetradecanoylphorbol Acetate results in increased secretion of SFTPC protein] (PMID 11704537)
- [Terbutaline co-treated with Tetradecanoylphorbol Acetate] results in increased expression of SFTPD protein (PMID 9476903)
- Tetradecanoylphorbol Acetate promotes the reaction [11-dehydrocorticosterone results in increased expression of SGK1 mRNA] (PMID 16533503)
- Tetradecanoylphorbol Acetate promotes the reaction [Cortisone results in increased expression of SGK1 mRNA] (PMID 16533503)
- bisindolylmaleimide I inhibits the reaction [Tetradecanoylphorbol Acetate results in increased phosphorylation of SHC1 protein alternative form] (PMID 19168439)
- Go 6976 inhibits the reaction [Tetradecanoylphorbol Acetate results in increased phosphorylation of SHC1 protein alternative form] (PMID 19168439)
- Tetradecanoylphorbol Acetate inhibits the reaction [Norepinephrine results in increased phosphorylation of SHC1 protein alternative form] (PMID 19168439)
- U 0126 inhibits the reaction [Tetradecanoylphorbol Acetate results in increased phosphorylation of SHC1 protein alternative form] (PMID 19168439)
- bisindolylmaleimide inhibits the reaction [Tetradecanoylphorbol Acetate inhibits the reaction [SLC19A1 protein results in increased uptake of Methotrexate]] (PMID 17482559)
- Tetradecanoylphorbol Acetate inhibits the reaction [SLC19A1 protein results in increased uptake of Methotrexate] (PMID 17482559)
- Caffeine inhibits the reaction [Tetradecanoylphorbol Acetate results in increased activity of SLC1A1 protein] (PMID 23262392)
- [Tetradecanoylphorbol Acetate co-treated with Propofol] inhibits the reaction [tert-Butylhydroperoxide results in decreased activity of SLC1A1 protein] (PMID 17382927)
- Tetradecanoylphorbol Acetate inhibits the reaction [Nicotine results in decreased activity of SLC1A1 protein] (PMID 24355585)
- Tetradecanoylphorbol Acetate inhibits the reaction [Thapsigargin results in increased expression of SLC8A1 mRNA] (PMID 19244478)
- Sphingosine inhibits the reaction [Tetradecanoylphorbol Acetate promotes the reaction [Dexamethasone results in increased activity of TAT protein]] (PMID 9398635)
- Tetradecanoylphorbol Acetate promotes the reaction [Dexamethasone results in increased activity of TAT protein] (PMID 9398635)
- [Ionomycin co-treated with Tetradecanoylphorbol Acetate] results in increased expression of TFRC protein (PMID 9766631)
- Acetylcysteine inhibits the reaction [Tetradecanoylphorbol Acetate results in increased expression of TNF protein] (PMID 17071120)
- benzamide inhibits the reaction [[Ionomycin co-treated with Tetradecanoylphorbol Acetate] results in increased expression of TNF mRNA] (PMID 12411406)
- [Ionomycin co-treated with Tetradecanoylphorbol Acetate] results in increased expression of TNF mRNA (PMID 12411406)
- phenanthridone inhibits the reaction [[Ionomycin co-treated with Tetradecanoylphorbol Acetate] results in increased expression of TNF mRNA] (PMID 12411406)
- Cyclosporine inhibits the reaction [Ionomycin promotes the reaction [Tetradecanoylphorbol Acetate results in increased expression of TNFRSF4 protein]] (PMID 9766631)
- Ionomycin promotes the reaction [Tetradecanoylphorbol Acetate results in increased expression of TNFRSF4 protein] (PMID 9766631)
- Mercuric Chloride promotes the reaction [Tetradecanoylphorbol Acetate results in increased expression of TNFRSF4 protein] (PMID 9766631)
- Staurosporine inhibits the reaction [Ionomycin promotes the reaction [Tetradecanoylphorbol Acetate results in increased expression of TNFRSF4 protein]] (PMID 9766631)
- Staurosporine inhibits the reaction [Tetradecanoylphorbol Acetate results in increased expression of TNFRSF4 protein] (PMID 9766631)
- bisindolylmaleimide inhibits the reaction [Tetradecanoylphorbol Acetate results in increased activity of TRPV1 protein] (PMID 11140687)
- Capsaicin promotes the reaction [Tetradecanoylphorbol Acetate results in increased activity of TRPV1 protein] (PMID 11140687)
- capsazepine inhibits the reaction [Tetradecanoylphorbol Acetate results in increased activity of TRPV1 protein] (PMID 11140687)
- Ruthenium Red inhibits the reaction [Tetradecanoylphorbol Acetate results in increased activity of TRPV1 protein] (PMID 11140687)
- Tetradecanoylphorbol Acetate affects the reaction [resiniferatoxin affects the reaction [[Sodium Chloride co-treated with benzamil] results in increased activity of TRPV1 protein]] (PMID 19553475)
- Tetradecanoylphorbol Acetate inhibits the reaction [resiniferatoxin binds to TRPV1 protein] (PMID 15363968)
- Tetradecanoylphorbol Acetate promotes the reaction [anandamide results in increased activity of TRPV1 protein] (PMID 11140687)
- Tetradecanoylphorbol Acetate promotes the reaction [Capsaicin results in increased activity of TRPV1 protein] (PMID 11140687)
- Tetradecanoylphorbol Acetate promotes the reaction [Lidocaine results in increased activity of TRPV1 protein] (PMID 18172555)
- U 0126 inhibits the reaction [Tetradecanoylphorbol Acetate results in increased phosphorylation of TSC2 protein] (PMID 15757502)
- bisindolylmaleimide I inhibits the reaction [Tetradecanoylphorbol Acetate results in increased expression of VDR mRNA] (PMID 20006981)
- benzyloxycarbonylleucyl-leucyl-leucine aldehyde inhibits the reaction [Tetradecanoylphorbol Acetate results in decreased expression of VEGFA mRNA] (PMID 12590138)

Effects on cell and tissue processes:
- Tetradecanoylphorbol Acetate inhibits the reaction [Guanylyl Imidodiphosphate results in increased activation of adenylate cyclase activity], in Testis, Leydig Cells, Cells, Cultured (PMID 2153673)
- Tetradecanoylphorbol Acetate inhibits the reaction [[LHB protein co-treated with Guanylyl Imidodiphosphate] results in increased activation of adenylate cyclase activity], in Testis, Leydig Cells, Cells, Cultured (PMID 2153673)
- Tetradecanoylphorbol Acetate inhibits the reaction [Sodium Fluoride results in increased activation of adenylate cyclase activity], in Testis, Leydig Cells, Cells, Cultured (PMID 2153673)
- Tetradecanoylphorbol Acetate results in increased activation of protein kinase C activity, in Cerebellar Cortex, Neurons, Cells, Cultured (PMID 17561261)
- Tetradecanoylphorbol Acetate results in increased apoptotic process, in Thymocytes, Cells, Cultured (PMID 11377554)
- Tetradecanoylphorbol Acetate promotes the reaction [Ouabain results in increased calcium-mediated signaling], in Mast Cells, Cells, Cultured (PMID 11516627)
- Tetradecanoylphorbol Acetate results in increased caveola assembly, in Myocytes, Cardiac, Caveolae, Cells, Cultured (PMID 15725944)
- Tetradecanoylphorbol Acetate inhibits the reaction [Gentamicins results in increased cell death], in Cochlea, Hair Cells, Auditory, Cells, Cultured (PMID 17053865)
- [Tetradecanoylphorbol Acetate results in increased abundance of Superoxides] which results in increased cell death, in PC12 Cells (PMID 8207432)
- Tetradecanoylphorbol Acetate results in decreased cell migration, in Fibroblasts, Cell Line (PMID 16027158)
- [Calcimycin co-treated with Tetradecanoylphorbol Acetate] promotes the reaction [PRL protein results in increased cell population proliferation], in Lymph Nodes, Cell Line, Tumor (PMID 3097147)
- [Cyclosporine co-treated with Calcimycin] inhibits the reaction [Tetradecanoylphorbol Acetate results in increased cell population proliferation], in Lymph Nodes, Cell Line, Tumor (PMID 3097147)
- Cyclosporine inhibits the reaction [[Calcimycin co-treated with Tetradecanoylphorbol Acetate] promotes the reaction [PRL protein results in increased cell population proliferation]], in Lymph Nodes, Cell Line, Tumor (PMID 3097147)
- Cyclosporine inhibits the reaction [Tetradecanoylphorbol Acetate promotes the reaction [PRL protein results in increased cell population proliferation]], in Lymph Nodes, Cell Line, Tumor (PMID 3097147)
- Cyclosporine inhibits the reaction [Tetradecanoylphorbol Acetate results in increased cell population proliferation], in Lymph Nodes, Cell Line, Tumor (PMID 3097147)
- [didemnins co-treated with Calcimycin] inhibits the reaction [Tetradecanoylphorbol Acetate results in increased cell population proliferation], in Lymph Nodes, Cell Line, Tumor (PMID 3097147)
- didemnins inhibits the reaction [[Calcimycin co-treated with Tetradecanoylphorbol Acetate] promotes the reaction [PRL protein results in increased cell population proliferation]], in Lymph Nodes, Cell Line, Tumor (PMID 3097147)
- didemnins inhibits the reaction [Tetradecanoylphorbol Acetate promotes the reaction [PRL protein results in increased cell population proliferation]], in Lymph Nodes, Cell Line, Tumor (PMID 3097147)
- didemnins inhibits the reaction [Tetradecanoylphorbol Acetate results in increased cell population proliferation], in Lymph Nodes, Cell Line, Tumor (PMID 3097147)
- Gossypol inhibits the reaction [Tetradecanoylphorbol Acetate results in increased cell population proliferation], in Lymph Nodes, Cell Line, Tumor (PMID 3097147)
- Quercetin inhibits the reaction [Tetradecanoylphorbol Acetate results in increased cell population proliferation], in Lymph Nodes, Cell Line, Tumor (PMID 3097147)
- Quinacrine inhibits the reaction [Tetradecanoylphorbol Acetate results in increased cell population proliferation], in Lymph Nodes, Cell Line, Tumor (PMID 3097147)
- Tetradecanoylphorbol Acetate promotes the reaction [PRL protein results in increased cell population proliferation], in Lymph Nodes, Cell Line, Tumor (PMID 3097147)
- Tetradecanoylphorbol Acetate results in increased cell population proliferation, in Lymph Nodes, Cell Line, Tumor (PMID 3097147)
- Tetradecanoylphorbol Acetate inhibits the reaction [[lead acetate results in increased abundance of Lead] which results in decreased cellular metabolic process], in Myocytes, Cardiac, Cell Line (PMID 36925031)
- Tetradecanoylphorbol Acetate results in increased chemical synaptic transmission, in Raphe Nuclei, Neurons (PMID 15813995)
- Resveratrol inhibits the reaction [Tetradecanoylphorbol Acetate results in decreased gap junction channel activity], in Liver, Epithelial Cells, Cell Line (PMID 26023933)
- Tetradecanoylphorbol Acetate results in decreased gap junction channel activity, in Liver, Epithelial Cells, Cell Line (PMID 26023933)
- U 0126 inhibits the reaction [Tetradecanoylphorbol Acetate results in decreased gap junction channel activity], in Liver, Epithelial Cells, Cell Line (PMID 26023933)
- Calcium deficiency inhibits the reaction [Tetradecanoylphorbol Acetate results in increased glycogen catabolic process], in Liver (PMID 3593207)
- Tetradecanoylphorbol Acetate results in increased glycogen catabolic process, in Liver (PMID 3593207)
- Nimodipine inhibits the reaction [Tetradecanoylphorbol Acetate results in increased histamine secretion mediated by immunoglobulin], in Stomach, Enterochromaffin-like Cells, Cells, Cultured (PMID 11788349)
- Tetradecanoylphorbol Acetate promotes the reaction [Mitoxantrone results in increased histamine secretion mediated by immunoglobulin], in Peritoneal Cavity, Mast Cells (PMID 8689388)
- Tetradecanoylphorbol Acetate promotes the reaction [Mitoxantrone results in increased histamine secretion mediated by immunoglobulin], in Pleural Cavity, Mast Cells (PMID 8689388)
- Tetradecanoylphorbol Acetate promotes the reaction [Ouabain results in increased histamine secretion mediated by immunoglobulin], in Mast Cells, Cells, Cultured (PMID 11516627)
- Tetradecanoylphorbol Acetate results in increased histamine secretion mediated by immunoglobulin, in Stomach, Enterochromaffin-like Cells, Cells, Cultured (PMID 11788349)
- Permethrin inhibits the reaction [Tetradecanoylphorbol Acetate results in increased hydrogen peroxide biosynthetic process], in Monocytes (PMID 19153980)
- Tetradecanoylphorbol Acetate results in increased hydrogen peroxide biosynthetic process, in Monocytes (PMID 19153980)
- Tetradecanoylphorbol Acetate promotes the reaction [[Sodium Chloride deficiency results in increased hypotonic response] which results in increased secretion of Excitatory Amino Acid Agonists], in Hippocampus (PMID 11512036)
- Tetradecanoylphorbol Acetate inhibits the reaction [[beta-N-methylamino-L-alanine results in decreased melatonin biosynthetic process] which results in decreased secretion of Melatonin], in Pineal Gland (PMID 29528516)
- Tetradecanoylphorbol Acetate results in increased monocyte activation, in Monocytes (PMID 19153980)
- Acetylcysteine inhibits the reaction [Tetradecanoylphorbol Acetate results in increased nitrate metabolic process], in Lung, Microphysiological Systems (PMID 17071120)
- Tetradecanoylphorbol Acetate results in increased nitrate metabolic process, in Lung, Microphysiological Systems (PMID 17071120)
- Tetradecanoylphorbol Acetate promotes the reaction [dinitrophenyl-bovine serum albumin results in increased positive regulation of basophil degranulation], in Basophils, Cell Line, Tumor (PMID 9590266)
- Tetradecanoylphorbol Acetate promotes the reaction [[p-Methoxy-N-methylphenethylamine co-treated with Quercetin] results in increased positive regulation of basophil degranulation], in Basophils, Cell Line, Tumor (PMID 9590266)
- 3,3',4,5'-tetrahydroxystilbene inhibits the reaction [[Tetradecanoylphorbol Acetate co-treated with Calcimycin] affects positive regulation of histamine secretion by mast cell], in Mast Cells, Cell Line (PMID 23426871)
- [Tetradecanoylphorbol Acetate co-treated with Calcimycin] affects positive regulation of histamine secretion by mast cell, in Mast Cells, Cell Line (PMID 23426871)
- Acetylcysteine inhibits the reaction [Tetradecanoylphorbol Acetate results in increased positive regulation of inflammatory response], in Lung, Microphysiological Systems (PMID 17071120)
- Tetradecanoylphorbol Acetate results in increased positive regulation of inflammatory response, in Lung, Microphysiological Systems (PMID 17071120)
- IFNG protein promotes the reaction [Tetradecanoylphorbol Acetate results in increased positive regulation of leukocyte mediated cytotoxicity], in Insulin-Secreting Cells, Cell Line, Tumor (PMID 9576743)
- SOD2 protein inhibits the reaction [Tetradecanoylphorbol Acetate results in increased positive regulation of leukocyte mediated cytotoxicity], in Insulin-Secreting Cells, Cell Line, Tumor (PMID 9576743)
- Tetradecanoylphorbol Acetate results in increased positive regulation of leukocyte mediated cytotoxicity, in Insulin-Secreting Cells, Cell Line, Tumor (PMID 9576743)
- Tetradecanoylphorbol Acetate promotes the reaction [Paraoxon results in increased positive regulation of neuron death], in Cerebellar Cortex, Neurons, Cells, Cultured (PMID 17561261)
- Acetylcysteine inhibits the reaction [Tetradecanoylphorbol Acetate results in increased positive regulation of nitric oxide biosynthetic process], in Lung, Microphysiological Systems (PMID 17071120)
- Tetradecanoylphorbol Acetate results in increased positive regulation of nitric oxide biosynthetic process, in Lung, Microphysiological Systems (PMID 17071120)
- platycodin D inhibits the reaction [[Tetradecanoylphorbol Acetate results in increased positive regulation of prostaglandin biosynthetic process] which results in increased abundance of Dinoprostone], in Peritoneum, Macrophages (PMID 11458457)
- [Tetradecanoylphorbol Acetate results in increased positive regulation of prostaglandin biosynthetic process] which results in increased abundance of Dinoprostone, in Peritoneum, Macrophages (PMID 11458457)
- Arsenic inhibits the reaction [[Tetradecanoylphorbol Acetate results in increased positive regulation of superoxide anion generation] which results in increased abundance of Superoxides], in Lung, Macrophages, Alveolar (PMID 7537211)
- [calcium arsenate results in increased abundance of Arsenic] promotes the reaction [[Tetradecanoylphorbol Acetate results in increased positive regulation of superoxide anion generation] which results in increased abundance of Superoxides], in Lung, Macrophages, Alveolar (PMID 7537211)
- Alprostadil inhibits the reaction [Tetradecanoylphorbol Acetate results in increased positive regulation of vasoconstriction], in Liver (PMID 15278496)
- Tetradecanoylphorbol Acetate results in increased positive regulation of vasoconstriction, in Liver (PMID 15278496)
- chelerythrine inhibits the reaction [Tetradecanoylphorbol Acetate results in increased protein kinase C activity], in Aorta (PMID 18436224)
- Tetradecanoylphorbol Acetate results in increased protein kinase C activity, in Aorta (PMID 18436224)
- Tetradecanoylphorbol Acetate results in increased regulation of membrane potential, in Neutrophils (PMID 6331525)
- Tetradecanoylphorbol Acetate results in increased respiratory burst, in Monocytes (PMID 19153980)
- Nicotine promotes the reaction [Tetradecanoylphorbol Acetate results in increased response to oxidative stress], in Neutrophils (PMID 3037731)
- Tetradecanoylphorbol Acetate results in increased response to oxidative stress, in Neutrophils (PMID 3037731)
- Tetradecanoylphorbol Acetate results in increased ruffle assembly, in Fibroblasts, Cell Line (PMID 16027158)
- 3-methylquercetin inhibits the reaction [Tetradecanoylphorbol Acetate results in increased superoxide anion generation], in Aorta (PMID 18436224)
- chelerythrine inhibits the reaction [Tetradecanoylphorbol Acetate results in increased superoxide anion generation], in Aorta (PMID 18436224)
- Ethanol promotes the reaction [Tetradecanoylphorbol Acetate results in increased superoxide anion generation], in Lymphocytes (PMID 17351912)
- ethyl pyruvate inhibits the reaction [Ethanol promotes the reaction [Tetradecanoylphorbol Acetate results in increased superoxide anion generation]], in Lymphocytes (PMID 17351912)
- Permethrin inhibits the reaction [Tetradecanoylphorbol Acetate results in increased superoxide anion generation], in Monocytes (PMID 19153980)
- Quercetin inhibits the reaction [Tetradecanoylphorbol Acetate results in increased superoxide anion generation], in Aorta (PMID 18436224)
- Tetradecanoylphorbol Acetate results in increased superoxide anion generation, in Aorta (PMID 18436224)
- Tetradecanoylphorbol Acetate results in increased superoxide anion generation, in Monocytes (PMID 19153980)
- Tetradecanoylphorbol Acetate results in increased superoxide anion generation, in Lymphocytes (PMID 17351912)
- Aclarubicin inhibits the reaction [Tetradecanoylphorbol Acetate results in increased vasoconstriction], in Aorta (PMID 8932688)
- chelerythrine inhibits the reaction [Tetradecanoylphorbol Acetate results in increased vasoconstriction], in Kidney (PMID 8764313)
- Staurosporine inhibits the reaction [Tetradecanoylphorbol Acetate results in increased vasoconstriction], in Kidney (PMID 8764313)
- Tetradecanoylphorbol Acetate results in increased vasoconstriction, in Kidney (PMID 8764313)
- Tetradecanoylphorbol Acetate results in increased vasoconstriction, in Aorta (PMID 8932688)
